UDP-N-acetyl-alpha-D-glucosamine biosynthesis in Idiomarina loihiensis (strain ATCC BAA-735 / DSM 15497 / L2-TR)

Class: Nucleotide-sugar biosynthesis

Sub-pathway: N-acetyl-alpha-D-glucosamine 1-phosphate from alpha-D-glucosamine 6-phosphate (route II)
Step 2 of 2: Bifunctional protein GlmU, gene glmU (IL2617), UniProt Q5QZH4, EC 2.7.7.23, 2.3.1.157
  alpha-D-glucosamine 1-phosphate + acetyl-CoA = N-acetyl-alpha-D-glucosamine 1-phosphate + CoA + H(+) [RHEA:13725]
  N-acetyl-alpha-D-glucosamine 1-phosphate + UTP + H(+) = UDP-N-acetyl-alpha-D-glucosamine + diphosphate [RHEA:13509]
  Cofactors: Mg(2+)
  Location: Cytoplasm
  Function: Catalyzes the last two sequential reactions in the de novo biosynthetic pathway for UDP-N-acetylglucosamine (UDP-GlcNAc). The C-terminal domain catalyzes the transfer of acetyl group from acetyl coenzyme A to glucosamine-1-phosphate (GlcN-1-P) to produce N-acetylglucosamine-1-phosphate (GlcNAc-1-P), which is converted into UDP-GlcNAc by the transfer of uridine 5-monophosphate (from uridine 5-triphosphate), a reaction catalyzed by the N-terminal domain.
  Evidence for the pathway: by sequence model

Sub-pathway: UDP-N-acetyl-alpha-D-glucosamine from N-acetyl-alpha-D-glucosamine 1-phosphate
Step 1 of 1: Bifunctional protein GlmU, gene glmU (IL2617), UniProt Q5QZH4, EC 2.7.7.23, 2.3.1.157
  alpha-D-glucosamine 1-phosphate + acetyl-CoA = N-acetyl-alpha-D-glucosamine 1-phosphate + CoA + H(+) [RHEA:13725]
  N-acetyl-alpha-D-glucosamine 1-phosphate + UTP + H(+) = UDP-N-acetyl-alpha-D-glucosamine + diphosphate [RHEA:13509]
  Cofactors: Mg(2+)
  Location: Cytoplasm
  Evidence for the pathway: by sequence model
